EC 3.1.1.20: tannase (BRENDA) (part 2 of 13)
Reaction: digallate + H2O = 2 gallate

Natural substrates and products:
- production of phytate in beans; Phaseolus vulgaris [Aguilar 2001]
- tannase-treated green tea leaf extract shows increased inhibition activity on N-nitrosamine formation of secondary amines due to increased catechin levels compared to untreated leaf extract, the inhibitory effect is also higher as with ascorbic acid, overview; Aspergillus ficuum [Lu 2007]
- the activity of recombinant AoTanB is lower toward natural substrates compared to that of AoTanA from Aspergillus oryzae; Aspergillus oryzae, Aspergillus oryzae RIB 40, Aspergillus oryzae ATCC 42149 [Koseki 2018]
- the enzyme hydrolyzes the ester and depside bonds of gallotannins and gallic acid esters; Aspergillus niger [Yu 2003]
- the enzyme is involved in the degradation of condensed tannins, complex tannins, gallotannins, and ellagitannins produced by different plant species in almost all tissue types, e.g. bark, wood, leaf, fruit, root and seed, overview, tannin structure and physiologic effects, degradation mechanism, and pathways, detailed overview; Lactiplantibacillus plantarum, Aspergillus niger, Bacillus licheniformis, Aspergillus fischeri, Trichoderma viride, Fusarium solani, Aspergillus sp., Penicillium sp., Libidibia coriaria, Aspergillus niger Aa-20, Bacillus licheniformis KBR 6 [Li 2006]
- the tannase from Staphylococcus lugdunensis is associated with colon cancer in the human host, comparison of isolation of tannase-producing bacteria between colon cancer, adenoma, and normal groups, overview; Staphylococcus lugdunensis [Noguchi 2007]
- (-)-catechin gallate + H2O -> (-)-catechin + gallic acid; Aspergillus oryzae, Aspergillus oryzae RIB 40, Aspergillus oryzae ATCC 42149 [Koseki 2018]
- (-)-epicatechin gallate + H2O -> (-)-epicatechin + gallic acid; Aspergillus oryzae, Aspergillus oryzae RIB 40, Aspergillus oryzae ATCC 42149 [Koseki 2018]
- (-)-epigallocatechin gallate + H2O -> (-)-epigallocatechin + gallic acid; Aspergillus oryzae, Aspergillus oryzae RIB 40, Aspergillus oryzae ATCC 42149 [Koseki 2018]
- (-)-gallocatechin gallate + H2O -> (-)-gallocatechin + gallic acid; Aspergillus oryzae [Koseki 2018]
- digallate + H2O -> gallate; Phaseolus vulgaris, Bos taurus, Aspergillus niger, Rhizopus arrhizus, Aspergillus fischeri, Aspergillus flavus, Aspergillus oryzae, Trichoderma viride, Fusarium solani, Aspergillus japonicus, Cryphonectria parasitica, Lactiplantibacillus plantarum, Penicillium chrysogenum, Penicillium chrysogenum NCIM 923, Aspergillus nidulans, Paecilomyces variotii, Bacillus cereus, Bacillus licheniformis, Aspergillus phoenicis, Enterobacter sp., Aspergillus awamori, Aspergillus ochraceus, Aspergillus versicolor, Aspergillus aculeatus, Blastobotrys adeninivorans, Aspergillus tamarii, Talaromyces variabilis, Hypocreales sp., Trametes elegans, Hyalopus sp., Aspergillus aculeatus DBF 9, Aspergillus niger GH1, Bacillus licheniformis KBR 6, Hypocreales sp. P9, Aspergillus niger van Tieghem, Lactiplantibacillus plantarum ATCC 1491 T, Aspergillus niger ITCC 6514.07, Bacillus cereus KBR9, Aspergillus niger ATTC 16620 [Aguilar 2001, Wu 2013, Gayen 2013, Yao 2014b]
- digallate + H2O -> gallate (substrate: tannins; product: i.e. 3,4,5-trihydroxybenzoate); Bacillus licheniformis, Bacillus licheniformis KBR 6, Aspergillus aculeatus, Aspergillus aculeatus DBF 9 [Mondal 2000, Banerjee 2001]
- gallotannin + H2O -> gallate + D-glucose + ?; Streptococcus gallolyticus [Jimenez 2014b]
- gallotannin + H2O -> gallic acid + D-glucose; Lactiplantibacillus plantarum, Aspergillus niger, Bacillus licheniformis, Aspergillus fischeri, Trichoderma viride, Fusarium solani, Aspergillus sp., Penicillium sp., Libidibia coriaria, Aspergillus niger Aa-20, Bacillus licheniformis KBR 6 [Li 2006]
- methyl gallate + H2O -> gallic acid + methanol; Phaseolus vulgaris, Bos taurus, Aspergillus niger, Rhizopus arrhizus, Aspergillus fischeri, Aspergillus flavus, Aspergillus oryzae, Trichoderma viride, Fusarium solani, Aspergillus japonicus, Cryphonectria parasitica [Aguilar 2001]
- rosmarinic acid + H2O -> caffeic acid + 3,4-dihydroxyphenyllactic acid; Bacillus pumilus, Bacillus pumilus W3, Bacillus pumilus CCTCC M2015018 [Liang 2020]
- tannic acid + 10 H2O -> 10 gallic acid + glucose; Rhizopus arrhizus [Kar 2003]
- tannic acid + H2O -> 10 gallate + D-glucose; Aspergillus niger, Bacillus licheniformis, Bacillus licheniformis KBR 6, Bacillus cereus [Yu 2003, Mondal 2000, Mondal 2001]
- tannic acid + H2O -> 10 gallate + D-glucose (enzyme hydrolyzes the ester and depside linkages of tannic acid); Aspergillus aculeatus, Aspergillus aculeatus DBF 9 [Banerjee 2001]
- tannic acid + H2O -> 10 gallate + D-glucose (the enzyme plays an important role in the complex tannin formation in plants and is involved in fruit ripening); Phaseolus vulgaris, Bos taurus, Aspergillus niger, Rhizopus arrhizus, Aspergillus fischeri, Aspergillus flavus, Aspergillus oryzae, Trichoderma viride, Fusarium solani, Aspergillus japonicus, Cryphonectria parasitica [Aguilar 2001]
- tannic acid + H2O -> ?; Penicillium chrysogenum, Penicillium chrysogenum NCIM-722, Corynebacterium sp., Klebsiella pneumoniae, Bacillus pumilus, Paenibacillus polymyxa, Klebsiella pneumoniae Q52, Paenibacillus polymyxa Q47, Corynebacterium sp. Q40, Candida sp. (in: Saccharomycetales), Candida sp. (in: Saccharomycetales) K-1, Aspergillus oryzae, Aspergillus niger, Aspergillus flavus, Aspergillus sojae, Penicillium oxalicum, Aspergillus awamori, Penicillium expansum, Aspergillus ustus, Aspergillus usamii, Penicillium javanicum, Aspergillus oryzae No. 7, Aspergillus niger PKL 104, Quercus robur, Selenomonas ruminantium, Aspergillus niger LCF 8 [Rajakumar 1983, Deschamps 1983, Aoki 1976a, Aoki 1976b, Iibuchi 1972, Yamada 1968a, Adachi 1968, Iibuchi 1968, Yamada 1968b, Lekha 1994, Niehaus 1997, Abdel-Naby 1999, Beverini 1990, Skene 1995, Barthomeuf 1994, Hatamoto 1996]
- tannic acid + H2O -> gallate +; Paecilomyces variotii [Battestin 2007a]
- tannic acid + H2O -> gallate + ?; Aspergillus niger, Aspergillus flavus, Penicillium sp., Fusarium sp., Trichoderma sp., Talaromyces variabilis, Talaromyces variabilis IARI 2031, Lactiplantibacillus plantarum, Lactiplantibacillus plantarum CECT 748 / ATCC 14917 / DSM 20174, Bacillus licheniformis, Bacillus licheniformis KBR 6, Rhizopus arrhizus, Aspergillus foetidus, Rhizopus arrhizus RO IIT RB-13, Aspergillus foetidus GMRB 013 MTCC 3557 [Murugan 2007, Sharma 2007, Rodriguez 2008, Li 2006, Mukherjee 2006]
- tannic acid + H2O -> gallate + D-glucose; Bacillus licheniformis, Bacillus licheniformis KBR6, Aspergillus niger, Aspergillus niger GH1, Lactiplantibacillus plantarum, Penicillium sp., Penicillium sp. EZ-ZH390, Penicillium sp. EZ-ZH190, Penicillium sp. EZ-ZH290, Streptococcus gallolyticus, Penicillium chrysogenum, Penicillium chrysogenum NCIM 923, Lactiplantibacillus plantarum CIR1, Bacillus subtilis, Escherichia coli, Enterobacter cloacae, Lysinibacillus sphaericus, Bacillus cereus, Klebsiella pneumoniae, Selenomonas ruminantium, Rhodococcus sp., Enterobacter sp., Serratia ficaria, Aspergillus nidulans, Lactiplantibacillus pentosus, Lactiplantibacillus paraplantarum, Lactiplantibacillus pentosus 21A-3, Lactiplantibacillus paraplantarum NSO120, Lactiplantibacillus plantarum ATCC 14917T, Aspergillus oryzae, Aspergillus oryzae RIB 40, uncultured bacterium, Paecilomyces variotii, Aspergillus phoenicis, Aspergillus awamori, Aspergillus ochraceus, Aspergillus versicolor, Aspergillus aculeatus, Blastobotrys adeninivorans, Aspergillus tamarii, Talaromyces variabilis, Hypocreales sp., Trametes elegans, Hyalopus sp., Aspergillus aculeatus DBF 9, Bacillus licheniformis KBR 6, Hypocreales sp. P9, Aspergillus niger van Tieghem, Lactiplantibacillus plantarum ATCC 1491 T, Aspergillus niger ITCC 6514.07, Bacillus cereus KBR9, Aspergillus niger ATTC 16620, Aspergillus niger T3-5-1, Aspergillus ficuum, Aspergillus ficuum Gim 3.6, Lactiplantibacillus plantarum SN35N [Mohapatra 2007, Ramos 2011, Wu 2013, Zakipour-Molkabadi 2013, Jimenez 2014a, Jimenez 2014b, Gayen 2013, Aguilar-Zarate 2014, Jana 2014, Goncalves 2013, Ueda 2014, Mizuno 2014, Baik 2014, Yao 2014a, Ren 2013, Yao 2014b, Zhang 2014, Ma 2015, Matoba 2013]
- tannic acid + H2O -> gallic acid + ?; Aspergillus aculeatus, Aspergillus aculeatus DBF9, Aureobasidium pullulans, Aureobasidium pullulans DBS66, Aspergillus niger, Fomes fomentarius, Trametes pubescens, Porodaedalea pini, Klebsiella pneumoniae subsp. pneumoniae, Klebsiella pneumoniae subsp. pneumoniae TAH10, Kluyveromyces marxianus, Kluyveromyces marxianus NRRL Y-8281, Klebsiella pneumoniae, Klebsiella variicola, Klebsiella pneumoniae PLP G-17 SC, Klebsiella variicola PLP G-17 LC, Klebsiella variicola PLP S-18, Aspergillus niger GH1 [Banerjee 2007a, Banerjee 2007b, Yu 2007, Prendecka 2016, Kumar 2015, Mahmoud 2018, Sharma 2017, Fuentes-Garibay 2015]
- tannic acid + H2O -> gallic acid + D-glucose; Aspergillus niger, Lysinibacillus sphaericus, Aspergillus nidulans, Enterobacter sp., Enterobacter sp. KPJ03, Aspergillus oryzae, Aspergillus oryzae RIB 40, Aspergillus oryzae ATCC 42149 [Renovato 2011, Raghuwanshi 2011, Goncalves 2011, Sharma 2011, Abdel-Naby 2016]
- tannic acid + H2O -> gallic acid + D-glucose (at least 95% of tannic acid is transformed into pure gallate); Lactiplantibacillus plantarum [Curiel 2010]
- tannin + H2O -> gallate + ?; Paecilomyces variotii, Aspergillus niger [Battestin 2007b, Battestin 2007c]

Substrates and products:
- almost no activity with starch, D-glucose, D-sucrose, and D-xylan; Aspergillus tamarii [Costa 2008]
- colorimetric actiivty analysis using methanolic rhodanine, spectrometric quantification; Aspergillus fumigatus, Aspergillus fumigatus CAS-21 [Cavalcanti 2018]
- enzyme activity is estimated by using methyl rhodanine method; Staphylococcus lugdunensis, Staphylococcus lugdunensis MTCC 3614 [Chaitanyakumar 2016]
- for activity detection, the produced gallic acid is combined with alcoholic rhodanine to form a chromogen, that is spectrometrically measured; Aspergillus tubingensis, Aspergillus tubingensis CICC 2651 [Wu 2016]
- no activities against the methyl esters of ferulic, 4-coumaric, caffeic, and sinapic acids, or the ethyl, propyl, and butyl esters of 4-hydroxybenzoic acid; Aspergillus oryzae, Aspergillus oryzae RIB 40 [Mizuno 2014]
- recombinant enzyme AoTanB is able to release gallic acid from natural substrates, such as (-)-catechin gallate, (-)-epicatechin gallate, (-)-gallochatechin gallate, and (-)-epigallocatechin gallate. The enzyme also hydrolyzes ethyl protocatechuate. No activity is detected toward ethyl 4-hydroxybenzoate. The enzyme activity is determined via monitoring of the reaction between gallate and rhodanine; Aspergillus oryzae, Aspergillus oryzae RIB 40, Aspergillus oryzae ATCC 42149 [Koseki 2018]
- tannase activity is assayed by monitoring the production of gallic acid, released from methyl gallate, through reaction with rhodanine. The enzyme has no activity with the methyl esters of ferulic, p-coumaric, caffeic, and sinapic acids, or with the ethyl, propyl, and butyl esters of 4-hydroxybenzoic acid. Substrate specificity, overview; Aspergillus oryzae, Aspergillus oryzae RIB 40, Aspergillus oryzae ATCC 42149 [Koseki 2017]
- tannase activity is measured by gallic acid-rhodanine chromogen formation using gallic acid methyl ester as substrate; Aspergillus niger, Aspergillus niger GH1 [Fuentes-Garibay 2015]
- tannase catalyzes the hydrolysis of ester and depside bonds in hydrolysable tannins or gallic acid esters liberating glucose or gallic acid; Aspergillus ficuum [Lu 2007]
- tannase cleaves ester bonds between gallic acid and glucose in tannic acid and m-digallic acid ester linkages, named depside bonds, it also hydrolyzes (+)-epicatechin gallate and (+)-epigallocatechin-3-gallate; Hypocreales sp. [Kasieczka-Burnecka 2007]
- tannase hydrolyzes different tannin-rich substrates. The highest relative activity is recorded for tannic acid (100%) followed by extract of china green tea (83.3%). Lower activity is obtained for the other tannin extracts of commercial red tea (42.3%), bark of Acacia nilotica (37.4%), leaves of Acacia nilotica (29.8%), bark of Acacia saligna (13.5%) and bark of Acacia ehrenbergina (4.2%). The high relative activity recorded for China green tea extract may be attributed to its richness with gallotannins mainly epigallocatechin gallate; Aspergillus oryzae, Aspergillus oryzae RIB 40, Aspergillus oryzae ATCC 42149 [Abdel-Naby 2016]
- tannases hydrolyze only those substrates that contain at least two phenolic OH groups in the acid component. The esterified COOH group must be on the oxidized benzene ring and must not be ortho to one of the OH groups. Benzoic esters (methyl benzoate, and ethyl benzoate), hydroxybenzoic esters (methyl 4-hydroxybenzoate, ethyl 4-hydroxybenzoate, propyl 4-hydroxybenzoate, and butyl 4-hydroxybenzoate), vanillic ester (methyl vanillate), gentisic ester (methyl gentisate), salicylic ester (methyl salicylate), ferulic esters (ferulic methyl ester and ferulic ethyl ester), ellagic, chlorogenic acids, quercetin, catechin, epicatechin, gallocatechin, epigallocatechin or 4-nitrophenyl beta-D-glucopyranoside are not metabolized; Lactiplantibacillus plantarum, Lactiplantibacillus plantarum CECT 748 / ATCC 14917 / DSM 20174 [Curiel 2009]
- the enzyme catalyses the hydrolysis of ester and depside bonds in hydrolysable tannin such as tannic acid, releasing glucose and gallic acid; Bacillus licheniformis, Bacillus licheniformis KBR6 [Mohapatra 2007]
- the enzyme is most active on tannic acid (100%) followed by methyl gallate (74.3%) and propyl gallate (64.5%) showing minimum enzymatic activity toward epigallocatechin gallate (10.5%); Kluyveromyces marxianus, Kluyveromyces marxianus NRRL Y-8281 [Mahmoud 2018]
- the enzyme removes gallic acid non-specifically from both condensed and hydrolysable tannins; Aspergillus niger [Ramirez-Coronel 2003]
- the feruloyl esterase from Bacillus pumilus strain W3 shows high rosmarinic acid hydrolysis activity, overview. Feruloyl esterase (FAEs) can also release phenolic compounds by breaking the ester linkage between phenolic acids and hemicellulose. Enzyme BpFae12 has an over 1.5fold higher affinity toward rosmarinic acid (Km of 0.41 mM) than those of methyl ferulate, methyl sinapate, and methyl caffeate. BpFae12 shows a similar affinity to rosmarinic acid and methyl 4-coumarate. The enzyme has also high activity with chlorogenic acid, but low activity with methyl sinapate; Bacillus pumilus, Bacillus pumilus W3, Bacillus pumilus CCTCC M2015018 [Liang 2020]
- the tannase catalyses degradation of hydrolysable tannins, and is also able to degrade antinutritional hydrolysable tannins and the potent hepatotoxin euptox A (9-oxo-10,11-dehydroageraphorone) present in Eupatorium adenophorum; Klebsiella pneumoniae, Klebsiella variicola, Klebsiella pneumoniae PLP G-17 SC, Klebsiella variicola PLP G-17 LC, Klebsiella variicola PLP S-18 [Sharma 2017]
- wild-type enzyme LP-tan has a higher esterase activity than depsidase activity; Lactiplantibacillus plantarum [Wang 2018]
- wild-type enzyme SS-tan has a higher depsidase activity than esterase activity; Streptomyces sviceus [Wang 2018]
- (+/-)-epicatechin-gallate + H2O -> epicatechin + gallate; Hypocreales sp. [Kasieczka-Burnecka 2007]
- (+/-)-epigallocatechin-3-gallate + H2O -> epigallocatechin + gallate; Hypocreales sp. [Kasieczka-Burnecka 2007]
- (-)-catechin gallate + H2O -> (-)-catechin + gallic acid (high activity); Aspergillus oryzae, Aspergillus oryzae RIB 40, Aspergillus oryzae ATCC 42149 [Koseki 2017]
- (-)-epicatechin gallate + H2O -> (-)-epicatechin + gallic acid (best substrate); Aspergillus oryzae, Aspergillus oryzae RIB 40, Aspergillus oryzae ATCC 42149 [Koseki 2017]
- (-)-epicatechin gallate + H2O -> (-)-epicatechin + gallic acid (from green tea leaves); Aspergillus ficuum [Lu 2007]
- (-)-epigallocatechin gallate + H2O -> (-)-epigallocatechin + gallic acid (from green tea leaves); Aspergillus ficuum [Lu 2007]
- (-)-epigallocatechin gallate + H2O -> (-)-epigallocatechin + gallic acid (moderate activity); Aspergillus oryzae, Aspergillus oryzae RIB 40, Aspergillus oryzae ATCC 42149 [Koseki 2017]
- (25R)-3beta-hydroxycholest-5-en-27-oate + H2O -> ?; Aspergillus niger [Sabu 2005, Rana 2005]
- 1,2,3,4,6-penta-O-galloyl-beta-D-glucose + H2O -> gallate + digalloylglucose + trigalloylglucose + tetragalloylglucose; Perenniporia fraxinea [Kim 2019]
- 1,2,3,4,6-pentagalloyl glucose + H2O -> gallic acid + D-glucose; Quercus robur [Niehaus 1997]
- 1,2,3,4,6-pentagalloyl glucose + H2O -> gallic acid + D-glucose (89% activity compared to methyl gallate); Aspergillus oryzae [Iibuchi 1972]
- 1,2,3,6-tetra-O-galloyl-beta-D-glucose + H2O -> ?; Quercus robur [Niehaus 1997]
- 1,2,6-tri-O-galloyl-beta-D-glucose + H2O -> ?; Quercus robur [Niehaus 1997]
- 1,6-di-O-galloyl-beta-D-glucose + H2O -> ?; Quercus robur [Niehaus 1997]
- 1-O-anisoyl-beta-D-glucose + H2O -> anisic acid + glucose; Quercus robur [Niehaus 1997]
- 1-O-benzoyl-beta-D-glucose + H2O -> benzoic acid + beta-D-glucose; Quercus robur [Niehaus 1997]
- 1-O-galloyl-beta-D-glucose + H2O -> gallic acid + beta-D-glucose; Aspergillus flavus, Quercus robur [Yamada 1968a, Niehaus 1997]
- 1-O-p-hydroxybenzoyl-beta-D-glucose + H2O -> 4-hydroxybenzoate + beta-D-glucose; Quercus robur [Niehaus 1997]
- 1-O-protocatechuoyl-beta-D-glucose + H2O -> protocatechuate + glucose; Quercus robur [Niehaus 1997]
- 1-O-syringoyl-beta-D-glucose + H2O -> 4-hydroxy-3,5-dimethoxy benzoic acid + beta-D-glucose; Quercus robur [Niehaus 1997]
- 1-O-vanilloyl-beta-D-glucose + H2O -> 4-hydroxy-3-methoxy benzoic acid + beta-D-glucose; Quercus robur [Niehaus 1997]
- 1-O-veratroyl-beta-D-glucose + H2O -> 3,4-dimethoxybenzoic acid + beta-D-glucose; Quercus robur [Niehaus 1997]
- 1-propanol + gallic acid <=> propyl gallate + H2O (the reaction takes place in organic solvents, best in benzene, effect of water content, overview); Aspergillus niger [Yu 2007]
- 3,6-di-O-galloyl-beta-D-glucose + H2O -> ?; Quercus robur [Niehaus 1997]
- 4-O-meta-digalloyl-1,2,3,6-tetra-O-galloyl beta-D-glucose + H2O -> ?; Quercus robur [Niehaus 1997]
- 6-O-galloyl-beta-D-glucose + H2O -> gallic acid + beta-D-glucose; Quercus robur [Niehaus 1997]
- 9-oxo-10,11-dehydroageraphorone + H2O -> ?; Klebsiella pneumoniae, Klebsiella variicola, Klebsiella pneumoniae PLP G-17 SC, Klebsiella variicola PLP G-17 LC, Klebsiella variicola PLP S-18 [Sharma 2017]
- beta-glucogallin + H2O -> gallate + D-glucose; Clostridium butyricum [Ristinmaa 2022]
- butyl 4-hydroxybenzoate + H2O -> butanol + 4-hydroxybenzoate; Lactiplantibacillus plantarum, Streptococcus gallolyticus [Jimenez 2014a, Jimenez 2014b]
- catechin gallate + H2O -> ?; Lactiplantibacillus pentosus, Lactiplantibacillus plantarum, Lactiplantibacillus paraplantarum, Lactiplantibacillus pentosus 21A-3, Lactiplantibacillus paraplantarum NSO120, Lactiplantibacillus plantarum ATCC 14917T [Ueda 2014]
- catechin gallate + H2O -> gallate + catechin; Aspergillus oryzae [Mizuno 2014]
- catechin gallate + H2O -> gallic acid + catechin; Aspergillus niger [Ramirez-Coronel 2003]
- catechin gallate + H2O -> gallic acid + catechin (best substrate); Blastobotrys adeninivorans, Blastobotrys adeninivorans LS3 [Boeer 2009]
- cellobiose + H2O -> 2 D-glucose (beta-glucosidase activity of the enzyme, only observed in absence of tannic acid); Aspergillus niger [Ramirez-Coronel 2003]
- chlorogenic acid + H2O -> ?; Quercus robur [Niehaus 1997]
- chlorogenic acid + H2O -> trans-caffeate + quinate (complete hydrolysis within 40 min); uncultured bacterium [Yao 2011]
- digallate + H2O -> gallate; Aspergillus niger, Lactiplantibacillus plantarum [Yu 2003, Ayed 2002, Vaquero 2004]

References:
[Rajakumar 1983] Rajakumar, G.S.; Nandy, S.C. Isolation, purification, and some properties of Penicillium chrysogenum tannase (1983), Appl. Environ. Microbiol., 46, 525-527.
[Deschamps 1983] Deschamps, A.M.; Otuk, G.; Lebeault, J.M. Production of tannase and degradation of chestnut tannin by bacteria (1983), J. Ferment. Technol., 61, 55-59.
[Aoki 1976a] Aoki, K.; Shinke, R.; Nishira, H. Chemical composition and molecular weight of yeast tannase (1976), Agric. Biol. Chem., 40, 297-302.
[Aoki 1976b] Aoki, K.; Shinke, R.; Nishira, H. Purification and some properties of yeast tannase (1976), Agric. Biol. Chem., 40, 79-85.
[Iibuchi 1972] Iibuchi, S.; Minoda, Y.; Yamada, K. Hydrolizing pathway, substrate specificity and inhibition of tannin acyl hydrolase of Asp. oryzae No. 7 (1972), Agric. Biol. Chem., 36, 1553-1562.
[Yamada 1968a] Yamada, H.; Adachi, O.; Watanabe, M.; Sato, N. Studies on fungal tannase. Part I. Formation, purification and catalytic properties of tannase of Aspergillus flavus (1968), Agric. Biol. Chem., 32, 1070-1078.
[Adachi 1968] Adachi, O.; Watanabe, M.; Yamada, H. Studies on fungal tannase. Part II. Physicochemical properties of tannase of Aspergillus flavus (1968), Agric. Biol. Chem., 32, 1079-1085.
[Iibuchi 1968] Iibuchi, S.; Minoda, Y.; Yamada, K. Studies on tannin acyl hydrolase of microorganisms. Part III. Purification of the enzyme and some proporties of it (1968), Agric. Biol. Chem., 32, 803-809.
[Yamada 1968b] Yamada, H.; Adachi, O.; Watanabe, M.; Ogata, K. Tannase (tannin acyl hydrolase), a typical serine esterase (1968), Agric. Biol. Chem., 32, 257-258.
[Lekha 1994] Lekha, P.K.; Lonsane, B.K. Comparative titres, location and properties of tannin acyl hydrolase produced by Aspergillus niger PKL 104 in solid-state, liquid surface and submerged fermentations (1994), Proc. Biochem., 29, 497-503.
[Niehaus 1997] Niehaus, J.U.; Gross, G.G. A gallotannin degrading esterase from leaves of pedunculate oak (1997), Phytochemistry, 45, 1555-1560.
[Abdel-Naby 1999] Abdel-Naby, M.A.; Sherif, A.A.; El-Tanash, A.B.; Mankarios, A.T. Immobilization of Aspergillus oryzae tannase and properties of the immobilized enzyme (1999), J. Appl. Microbiol., 87, 108-114.
[Beverini 1990] Beverini, M.; Metche, M. Identification, purification and physicochemical properties of tannase of Aspergillus orizae (1990), Sci. Aliments, 10, 807-816.
[Skene 1995] Skene, I.K.; Brooker, J.D. Characterization of tannin acylhydrolase activity in the ruminal bacterium Selenomonas ruminantium (1995), Anaerobe, 1, 321-327.
[Barthomeuf 1994] Barthomeuf, C.; Regerat, F.; Pourrat, H. Production, purification and characterization of a tannase from Aspergillus niger LCF 8 (1994), J. Ferment. Bioeng., 77, 320-323.
[Hatamoto 1996] Hatamoto, O.; Watarai, T.; Kikuchi, M.; Mizusawa, K.; Sekine, H. Cloning and sequencing of the gene encoding tannase and a structural study of the tannase subunit from Aspergillus oryzae (1996), Gene, 175, 215-221.
[Yu 2003] Yu, X.W.; Li, Y.Q.; Wang, C.X.; Wu, D. Immobilization of tannase by microencapsulation and its kinetic characteristics (2003), Biotechnol. Appl. Biochem., 40, 151-155.
[Ayed 2002] Ayed, L.; Hamdi, M. Culture conditions of tannase production of Lactobacillus plantarum (2002), Biotechnol. Lett., 24, 1763-1765.
[Aguilar 2001] Aguilar, C.N.; Gutierrez-Sanchez, G. Review: sources, properties, applications and potential uses of tannin acyl hydrolase (2001), Food Sci. Technol. Int., 7, 373-382.
[Mondal 2000] Mondal, K.C.; Pati, B.R. Studies on the extracellular tannase from newly isolated Bacillus licheniformis KBR 6 (2000), J. Basic Microbiol., 40, 223-232.
[Banerjee 2001] Banerjee, D.; Mondal, K.C.; Pati, B.R. Production and characterization of extracellular and intracellular tannase from newly isolated Aspergillus aculeatus DBF 9 (2001), J. Basic Microbiol., 41, 313-318.
[Mondal 2001] Mondal, K.C.; Banerjee, D.; Banerjee, R.; Pati, B.R. Production and characterization of tannase from Bacillus cereus KBR9 (2001), J. Gen. Appl. Microbiol., 47, 263-267.
[Ramirez-Coronel 2003] Ramirez-Coronel, M.A.; Viniegra-Gonzalez, G.; Darvill, A.; Augur, C. A novel tannase from Aspergillus niger with beta-glucosidase activity (2003), Microbiology, 149, 2941-2946.
[Kar 2003] Kar, B.; Banerjee, R.; Bhattacharyya, B.C. Effect of additives on the behavioural properties of tannin acyl hydrolase (2003), Proc. Biochem., 38, 1285-1293.
[Sabu 2005] Sabu, A.; Kiran, G.S.; Pandey, A. Purification and characterization of tannin acyl hydrolase from Aspergillus niger ATCC 16620 (2005), Food Technol. Biotechnol., 43, 133-138.
[Vaquero 2004] Vaquero, I.; Marcobal, A.; Munoz, R. Tannase activity by lactic acid bacteria isolated from grape must and wine (2004), Int. J. Food Microbiol., 96, 199-204.
[Rana 2005] Rana, N.K.; Bhat, T.K. Effect of fermentation system on the production and properties of tannase of Aspergillus niger van Tieghem MTCC 2425 (2005), J. Gen. Appl. Microbiol., 51, 203-212.
[Banerjee 2007a] Banerjee, D.; Mondal, K.C.; Pati, B.R. Tannase production by Aspergillus aculeatus DBF9 through solid-state fermentation (2007), Acta Microbiol. Immunol. Hung., 54, 159-166.
[Kasieczka-Burnecka 2007] Kasieczka-Burnecka, M.; Kuc, K.; Kalinowska, H.; Knap, M.; Turkiewicz, M. Purification and characterization of two cold-adapted extracellular tannin acyl hydrolases from an Antarctic strain Verticillium sp. P9 (2007), Appl. Microbiol. Biotechnol., 77, 77-89.
[Murugan 2007] Murugan, K.; Saravanababu, S.; Arunachalam, M. Screening of tannin acyl hydrolase (E.C.3.1.1.20) producing tannery effluent fungal isolates using simple agar plate and SmF process (2007), Biores. Technol., 98, 946-949.
[Sharma 2007] Sharma, S.; Agarwal, L.; Saxena, R.K. Purification, immobilization and characterization of tannase from Penicillium variable (2007), Biores. Technol., 99, 2544-2551.
[Battestin 2007a] Battestin, V.; Macedo, G.A. Effects of temperature, pH and additives on the activity of tannase produced by Paecilomyces variotii (2007), Electron. J. Biotechnol., 10, 191-199.
[Battestin 2007b] Battestin, V.; Macedo, G.A. Purification and biochemical characterization of tannase from a newly isolated strain of Paecilomyces variotii (2007), Food Biotechnol., 21, 207-216.
[Battestin 2007c] Battestin, V.; Pinto, G.A.; Macedo, G.A. Biochemical characterization of tannases from Paecilomyces variotii and Aspergillus niger (2007), Food Sci. Biotechnol., 16, 243-248.
[Rodriguez 2008] Rodriguez, H.; de Las Rivas, B.; Gomez-Cordoves, C.; Munoz, R. Characterization of tannase activity in cell-free extracts of Lactobacillus plantarum CECT 748(T) (2008), Int. J. Food Microbiol., 121, 92-98.
[Mohapatra 2007] Mohapatra, P.K.; Mondal, K.C.; Pati, B.R. Production of tannase by the immobilized cells of Bacillus licheniformis KBR6 in Ca-alginate beads (2007), J. Appl. Microbiol., 102, 1462-1467.
[Li 2006] Li, M.; Kai, Y.; Qiang, H.; Dongying, J. Biodegradation of gallotannins and ellagitannins (2006), J. Basic Microbiol., 46, 68-84.
[Noguchi 2007] Noguchi, N.; Ohashi, T.; Shiratori, T.; Narui, K.; Hagiwara, T.; Ko, M.; Watanabe, K.; Miyahara, T.; Taira, S.; Moriyasu, F.; Sasatsu, M. Association of tannase-producing Staphylococcus lugdunensis with colon cancer and characterization of a novel tannase gene (2007), J. Gastroenterol., 42, 346-351.
[Banerjee 2007b] Banerjee, D.; Pati, B.R. Optimization of tannase production by Aureobasidium pullulans DBS66 (2007), J. Microbiol. Biotechnol., 17, 1049-1053.
[Lu 2007] Lu, M.; Chen, C. Enzymatic tannase treatment of green tea increases in vitro inhibitory activity against N-nitrosation of dimethylamine (2007), Process Biochem., 42, 1285-1290.
[Mukherjee 2006] Mukherjee, G.; Banerjee, R. Effects of temperature, pH and additives on the activity of tannase produced by a co-culture of Rhizopus oryzae and Aspergillus foetidus (2006), World J. Microbiol. Biotechnol., 22, 207-212.
[Yu 2007] Yu, X.; Li, Y.; Zhou, S.; Zheng, Y. Synthesis of propyl gallate by mycelium-bound tannase from Aspergillus niger in organic solvent (2007), World J. Microbiol. Biotechnol., 23, 1091-1098.
[Costa 2008] Costa, A.M.; Ribeiro, W.X.; Kato, E.; Monteiro, A.R.; Peralta, R.M. Production of tannase by Aspergillus tamarii in submerged cultures (2008), Braz. Arch. Biol. Technol., 51, 399-404.
[Curiel 2009] Curiel, J.A.; Rodriguez, H.; Acebron, I.; Mancheno, J.M.; De Las Rivas, B.; Munoz, R. Production and physicochemical properties of recombinant Lactobacillus plantarum tannase (2009), J. Agric. Food Chem., 57, 6224-6230.
[Boeer 2009] Boeer, E.; Bode, R.; Mock, H.P.; Piontek, M.; Kunze, G. Atan1p-an extracellular tannase from the dimorphic yeast Arxula adeninivorans: molecular cloning of the ATAN1 gene and characterization of the recombinant enzyme (2009), Yeast, 26, 323-337.
[Ramos 2011] Ramos, E.L.; Mata-Gomez, M.A.; Rodriguez-Duran, L.V.; Belmares, R.E.; Rodriguez-Herrera, R.; Aguilar, C.N. Catalytic and thermodynamic properties of a tannase produced by Aspergillus niger GH1 grown on polyurethane foam (2011), Appl. Biochem. Biotechnol., 165, 1141-1151.
[Renovato 2011] Renovato, J.; Gutierrez-Sanchez, G.; Rodriguez-Duran, L.V.; Bergman, C.; Rodriguez, R.; Aguilar, C.N. Differential properties of Aspergillus niger tannase produced under solid-state and submerged fermentations (2011), Appl. Biochem. Biotechnol., 165, 382-395.
[Curiel 2010] Curiel, J.A.; Betancor, L.; de las Rivas, B.; Munoz, R.; Guisan, J.M.; Fernandez-Lorente, G. Hydrolysis of tannic acid catalyzed by immobilized-stabilized derivatives of tannase from Lactobacillus plantarum (2010), J. Agric. Food Chem., 58, 6403-6409.
[Yao 2011] Yao, J.; Fan, X.J.; Lu, Y.; Liu, Y.H. Isolation and characterization of a novel tannase from a metagenomic library (2011), J. Agric. Food Chem., 59, 3812-3818.
[Raghuwanshi 2011] Raghuwanshi, S.; Dutt, K.; Gupta, P.; Misra, S.; Saxena, R.K. Bacillus sphaericus: the highest bacterial tannase producer with potential for gallic acid synthesis (2011), J. Biosci. Bioeng., 111, 635-640.
[Goncalves 2011] Goncalves, H.; Riul, A.; Terenzi, H.; Jorge, J.; Guimaraes, L. Extracellular tannase from Emericella nidulans showing hypertolerance to temperature and organic solvents (2011), J. Mol. Catal. B, 71, 29-35.
[Sharma 2011] Sharma, K.; John, P. Purification and characterization of tannase and tannase gene from Enterobacter sp. (2011), Process Biochem., 46, 240-244.
[Wu 2013] Wu, M.; Peng, X.; Wen, H.; Wang, Q.; Chen, Q.; McKinstry, W.J.; Ren, B. Expression, purification, crystallization and preliminary X-ray analysis of tannase from Lactobacillus plantarum (2013), Acta Crystallogr. Sect. F, 69, 456-459.
[Zakipour-Molkabadi 2013] Zakipour-Molkabadi, E.; Hamidi-Esfahani, Z.; Sahari, M.A.; Azizi, M.H. Improvement of strain Penicillium sp. EZ-ZH190 for tannase production by induced mutation (2013), Appl. Biochem. Biotechnol., 171, 1376-1389.
[Jimenez 2014a] Jimenez, N.; Esteban-Torres, M.; Mancheno, J.M.; de Las Rivas, B.; Munoz, R. Tannin degradation by a novel tannase enzyme present in some Lactobacillus plantarum strains (2014), Appl. Environ. Microbiol., 80, 2991-2997.
[Jimenez 2014b] Jimenez, N.; Barcenilla, J.M.; de Felipe, F.L.; de Las Rivas, B.; Munoz, R. Characterization of a bacterial tannase from Streptococcus gallolyticus UCN34 suitable for tannin biodegradation (2014), Appl. Microbiol. Biotechnol., 98, 6329-6337.
[Gayen 2013] Gayen, S.; Ghosh, U. Purification and characterization of tannin acyl hydrolase produced by mixed solid state fermentation of wheat bran and marigold flower by Penicillium notatum NCIM 923 (2013), BioMed Res. Int., 2013, 596380.
[Aguilar-Zarate 2014] Aguilar-Zarate, P.; Cruz-Hernandez, M.A.; Montanez, J.C.; Belmares-Cerda, R.E.; Aguilar, C.N. Enhancement of tannase production by Lactobacillus plantarum CIR1: validation in gas-lift bioreactor (2014), Bioprocess Biosyst. Eng., 37, 2305-2316.
[Jana 2014] Jana, A.; Halder, S.K.; Banerjee, A.; Paul, T.; Pati, B.R.; Mondal, K.C.; Das Mohapatra, P.K. Biosynthesis, structural architecture and biotechnological potential of bacterial tannase: a molecular advancement (2014), Biores. Technol., 157, 327-340.
[Goncalves 2013] Goncalves, H.B.; Jorge, J.A.; Pessela, B.C.; Lorente, G.F.; Guisan, J.M.; Guimaraes, L.H. Characterization of a tannase from Emericella nidulans immobilized on ionic and covalent supports for propyl gallate synthesis (2013), Biotechnol. Lett., 35, 591-598.
[Ueda 2014] Ueda, S.; Nomoto, R.; Yoshida, K.; Osawa, R. Comparison of three tannases cloned from closely related Lactobacillus species: L. plantarum, L. paraplantarum, and L. pentosus (2014), BMC Microbiol., 14, 87.
[Mizuno 2014] Mizuno, T.; Shiono, Y.; Koseki, T. Biochemical characterization of Aspergillus oryzae native tannase and the recombinant enzyme expressed in Pichia pastoris (2014), J. Biosci. Bioeng., 118, 392-395.
[Baik 2014] Baik, J.H.; Suh, H.J.; Cho, S.Y.; Park, Y.; Choi, H.S. Differential activities of fungi-derived tannases on biotransformation and substrate inhibition in green tea extract (2014), J. Biosci. Bioeng., 118, 546-553.
[Yao 2014a] Yao, J.; Chen, Q.; Zhong, G.; Cao, W.; Yu, A.; Liu, Y. Immobilization and characterization of tannase from a metagenomic library and its use for removal of tannins from green tea infusion (2014), J. Microbiol. Biotechnol., 24, 80-86.
[Ren 2013] Ren, B.; Wu, M.; Wang, Q.; Peng, X.; Wen, H.; McKinstry, W.J.; Chen, Q. Crystal structure of tannase from Lactobacillus plantarum (2013), J. Mol. Biol., 425, 2737-2751.
[Yao 2014b] Yao, J.; Guo, G.; Ren, G.; Liu, Y. Production, characterization and applications of tannase (2014), J. Mol. Catal. B, 101, 137-147.
[Zhang 2014] Zhang, S.; Chen, S.; Huang, J.; Lin, J.; Nong, J.; Zhu, H.; Cao, Y. Preparation and properties of high activity tannase with Aspergillus niger T3-5-1 (2014), Mod. Food Sci. Technol., 30, 137-143.
[Ma 2015] Ma, W.L.; Zhao, F.F.; Ye, Q.; Hu, Z.X.; Yan, D.; Hou, J.; Yang, Y. production and partial purification of tannase from Aspergillus ficuum Gim 3.6 (2015), Prep. Biochem. Biotechnol., 45, 754-768.
[Matoba 2013] Matoba, Y.; Tanaka, N.; Noda, M.; Higashikawa, F.; Kumagai, T.; Sugiyama, M. Crystallographic and mutational analyses of tannase from Lactobacillus plantarum (2013), Proteins, 81, 2052-2058.
[Cavalcanti 2018] Cavalcanti, R.M.F.; Jorge, J.A.; Guimaraes, L.H.S. Characterization of Aspergillus fumigatus CAS-21 tannase with potential for propyl gallate synthesis and treatment of tannery effluent from leather industry (2018), 3 Biotech, 8, 270 .
[Chaitanyakumar 2016] Chaitanyakumar, A.; Anbalagan, M. Expression, purification and immobilization of tannase from Staphylococcus lugdunensis MTCC 3614 (2016), AMB Express, 6, 89 .
[Wang 2018] Wang, D.; Liu, Y.; Lv, D.; Hu, X.; Zhong, Q.; Zhao, Y.; Wu, M. Substrates specificity of tannase from Streptomyces sviceus and Lactobacillus plantarum (2018), AMB Express, 8, 147 .
[Koseki 2017] Koseki, T.; Otsuka, M.; Mizuno, T.; Shiono, Y. Mutational analysis of Kex2 recognition sites and a disulfide bond in tannase from Aspergillus oryzae (2017), Biochem. Biophys. Res. Commun., 482, 1165-1169 .
[Wu 2016] Wu, C.; Xu, C.; Ni, H.; Yang, Q.; Cai, H.; Xiao, A. Preparation and characterization of tannase immobilized onto carboxyl-functionalized superparamagnetic ferroferric oxide nanoparticles (2016), Biores. Technol., 205, 67-74 .
[Prendecka 2016] Prendecka, M.; Jaszek, M.; Graz, M.; Gluszak, N.; Malysz, K.; Nowak, A.; Zuchowski, J.; Malecka-Massalska, T. Stimulation of the activity of a novel tannase produced in white-rot fungi Phellinus pini, Fomes fomentarius, and Tyromyces pubescens by medium supplementation (2016), Biotechnol. Appl. Biochem., 63, 652-658 .
[Kumar 2015] Kumar, M.; Rana, S.; Beniwal, V.; Salar, R.K. Optimization of tannase production by a novel Klebsiella pneumoniae KP715242 using central composite design (2015), Biotechnol. Rep., 7, 128-134 .
[Mahmoud 2018] Mahmoud, A.E.; Fathy, S.A.; Rashad, M.M.; Ezz, M.K.; Mohammed, A.T. Purification and characterization of a novel tannase produced by Kluyveromyces marxianus using olive pomace as solid support, and its promising role in gallic acid production (2018), Int. J. Biol. Macromol., 107, 2342-2350 .
[Abdel-Naby 2016] Abdel-Naby, M.A.; El-Tanash, A.B.; Sherief, A.D. Structural characterization, catalytic, kinetic and thermodynamic properties of Aspergillus oryzae tannase (2016), Int. J. Biol. Macromol., 92, 803-811 .
[Sharma 2017] Sharma, D.; Mal, G.; Kannan, A.; Bhar, R.; Sharma, R.; Singh, B. Degradation of euptox A by tannase-producing rumen bacteria from migratory goats (2017), J. Appl. Microbiol., 123, 1194-1202 .
[Koseki 2018] Koseki, T.; Ichikawa, K.; Sasaki, K.; Shiono, Y. Characterization of a novel Aspergillus oryzae tannase expressed in Pichia pastoris (2018), J. Biosci. Bioeng., 126, 553-558 .
[Fuentes-Garibay 2015] Fuentes-Garibay, J.A.; Aguilar, C.N.; Rodriguez-Herrera, R.; Guerrero-Olazaran, M.; Viader-Salvado, J.M. Tannase sequence from a xerophilic Aspergillus niger strain and production of the enzyme in Pichia pastoris (2015), Mol. Biotechnol., 57, 439-447 .
[Kim 2019] Kim, M.; Kim, D.; Gebru, Y.; Kim, G.; Kim, D.; Kim, J.; Han, H.; Kim, M. Partial purification and characterization of a thermostable mushroom tannase induced during solid state fermentation of Toxicodendron vernicifluum stem bark by Fomitella fraxinea (2019), Biocatal. Agricult. Biotechnol., 20, 101177.
[Liang 2020] Liang, W.; Xiong, T.; Wang, X.; Deng, H.; Bai, Y.; Fan, T.P.; Zheng, X.; Cai, Y. A novel feruloyl esterase with high rosmarinic acid hydrolysis activity from Bacillus pumilus W3 (2020), Int. J. Biol. Macromol., 161, 525-530.
[Ristinmaa 2022] Ristinmaa, A.S.; Coleman, T.; Cesar, L.; Langborg Weinmann, A.; Mazurkewich, S.; Braenden, G.; Hasani, M.; Larsbrink, J. Structural diversity and substrate preferences of three tannase enzymes encoded by the anaerobic bacterium Clostridium butyricum (2022), J. Biol. Chem., 298, 101758.